An enzyme

Reaction
- a long-chain fatty acid + [reduced NADPH---hemoprotein reductase] + O2 = an omega-hydroxy-long-chain fatty acid + [oxidized NADPH---hemoprotein reductase] + H2O

Reactions in KEGG
- Arachidonate + [Reduced NADPH---hemoprotein reductase] + Oxygen <=> 19(S)-HETE + [Oxidized NADPH---hemoprotein reductase] + H2O (R07046)
- Fatty acid + Oxygen + [Reduced NADPH---hemoprotein reductase] <=> omega-Hydroxy fatty acid + [Oxidized NADPH---hemoprotein reductase] + H2O (R01348)
- Arachidonate + [Reduced NADPH---hemoprotein reductase] + Oxygen <=> 20-HETE + [Oxidized NADPH---hemoprotein reductase] + H2O (R07041)
- Hexadecanoic acid + [Reduced NADPH---hemoprotein reductase] + Oxygen <=> 16-Hydroxypalmitate + [Oxidized NADPH---hemoprotein reductase] + H2O (R09451)
- (9Z)-Octadecenoic acid + [Reduced NADPH---hemoprotein reductase] + Oxygen <=> 18-Hydroxyoleate + [Oxidized NADPH---hemoprotein reductase] + H2O (R09452)
- Long-chain fatty acid + [Reduced NADPH---hemoprotein reductase] + Oxygen <=> omega-Hydroxy-long-chain fatty acid + [Oxidized NADPH---hemoprotein reductase] + H2O (R12072)

Substrates
- long-chain fatty acid; [reduced NADPH---hemoprotein reductase]; O2

Products
- omega-hydroxy-long-chain fatty acid; [oxidized NADPH---hemoprotein reductase]; H2O

Pathways
- Fatty acid degradation (map00071)
- Cutin, suberine and wax biosynthesis (map00073)
- Arachidonic acid metabolism (map00590)
- Metabolic pathways (map01100)

This enzyme is long-chain fatty acid omega-monooxygenase.
EC 1.14.14.80
Class: Oxidoreductases > Acting on paired donors, with incorporation or reduction of molecular oxygen > With reduced flavin or flavoprotein as one donor, and incorporation of one atom of oxygen into the other donor
Systematic name: long-chain fatty acid,[reduced NADPH---hemoprotein reductase]:oxygen oxidoreductase (omega-hydroxylating)
Also called: CYP704B1 (gene name); CYP52M1 (gene name); CYP4A (gene name); CYP86A (gene name)

Comment
- A cytochrome P-450 (heme thiolate) enzyme. The plant enzyme CYP704B1, which is involved in the synthesis of sporopollenin, a complex polymer found at the outer layer of spores and pollen, acts on palmitate (18:0), stearate (18:0) and oleate (18:1). The plant enzyme CYP86A1 also acts on laurate (12:0). The enzyme from the yeast Starmerella bombicola (CYP52M1) acts on C16 to C20 saturated and unsaturated fatty acids and can also hydroxylate the (omega-1) position. The mammalian enzyme CYP4A acts on laurate (12:0), myristate (14:0), palmitate (16:0), oleate (18:1), and arachidonate (20:4).

Orthologs
- long-chain fatty acid omega-monooxygenase (CYP2U1, K07422): human CYP2U1
- long-chain fatty acid omega-monooxygenase (CYP704B1, K20495): Arabidopsis CYP704B1
- long-chain fatty acid omega-monooxygenase (CYP52M1, K22887)
- long-chain fatty acid omega-monooxygenase (CYP4A, K07425): human CYP4A11, CYP4A22
- long-chain fatty acid omega-monooxygenase (CYP86A1, K15401): Arabidopsis CYP86A1

History
- EC 1.14.14.80 created 2015 as EC 1.14.13.205, transferred 2018 to EC 1.14.14.80

References
- Benveniste I et al. CYP86A1 from Arabidopsis thaliana encodes a cytochrome P450-dependent fatty acid omega-hydroxylase. Biochem Biophys Res Commun 243:688-93 (1998) PMID:9500987
- Hoch U et al. Structural determination of the substrate specificities and regioselectivities of the rat and human fatty acid omega-hydroxylases. Arch Biochem Biophys 373:63-71 (2000) PMID:10620324
- Dobritsa AA et al. CYP704B1 is a long-chain fatty acid omega-hydroxylase essential for sporopollenin synthesis in pollen of Arabidopsis. Plant Physiol 151:574-89 (2009) PMID:19700560
- Huang FC et al. Expression and characterization of CYP52 genes involved in the biosynthesis of sophorolipid and alkane metabolism from Starmerella bombicola. Appl Environ Microbiol 80:766-76 (2014) PMID:24242247
